saturated fatty acyl-AMP
========================

SwissLipids class SLM:000782256.
Parent class: fatty acyl-AMP
Formula: C11H12N5O8PR
SMILES: NC1=NC=NC2=C1N=CN2[C@@H]3O[C@H](COP(=O)(OC(*)=O)[O-])[C@@H](O)[C@H]3O
ChEBI: CHEBI:133490
Lipid structures in the class: 3